Pathway figure: Hepatitis C virus entry into hepatocytes
Paper: How hepatitis C virus invades hepatocytes: The mystery of viral entry. Yong-Zhe Zhu, et al. World J Gastroenterol. 2014 Apr 7;20(13):3457-3467. PMC3974512, F1
Automatic matches of the figure's words to Homo sapiens gene names (unchecked): APOC1, APOE, EGFR, EPHA2, CLDN1, LDLR, GRB2, SHC1, RHO, HRAS, OCLN, MKNK1, NPC1L1

Caption: Hepatitis C virus entry into hepatocytes. ① Hepatitis C virus (HCV) LVP binds to glycosaminoglycans (GAGs) and low-density lipoprotein receptor (LDLR), which have high affinity with ApoE. SRBI plays an important role in both binding and post-binding steps through interaction with virion-associated lipoprotein or HCV E2. ② Binding of SRBI to HCV particles allows exposure of CD81 binding sites on HCV E2 and transfer of the virus particles to CD81. Upon interaction with HCV E2, CD81 activates Rho GTPase family members that promote actin remodeling, thus allowing the delivery of the E2-CD81 complex to come into contact with claudin-1 (CLDN1). Two RTKs, epidermal growth factor receptor (EGFR) and EphA2 facilitate the formation of the CD81-CLDN1 complex by the EGFR-activated EGFR/Shc1/Grb2/HRas signaling pathway. The CD81-CLDN1 association is also regulated by PKA in a cAMP-dependent manner to retain CLDN1 on the plasma membrane. MKNK1 was recently identified as a host factor in HCV entry, which possibly acts to facilitate the downstream of EGFR. ③ The virion is primed by the low-pH fusion activity of CD81 and CLDN1 and translocates to the tight junctions in order to be endocytosed. Viral internalization is dependent on clathrin-mediated endocytosis. Junction protein occludin (OCLN) may contribute to this process. TfR1 plays a role in HCV infection at the level of glycoprotein-mediated entry, acts after CD81, and possibly is involved in HCV particle internalization. PI3K-AKT and PI4K pathways are engaged in the late step of HCV entry. However the mechanisms are yet to investigated. ④ Following internalization, HCV fusion occurs in the early endosomes. Low pH environment and virion-associated cholesterol are required for the fusion process. NPC1L1 may play a role in the process by cholesterol transport. After fusion between the viral envelope and an endosomal membrane, the viral genome is released into the cytosol and replication take place.
